RHEA:48372: a 1,2-diacyl-3-O-[alpha-D-galactosyl-(1->6)-beta-D-galactosyl]-sn-glycerol + H2O = acyl-3-O-[alpha-D-galactosyl-(1->6)-beta-D-galactosyl]-sn-glycerol + a fatty acid + H(+)

Left side:
- a 1,2-diacyl-3-O-[alpha-D-galactosyl-(1->6)-beta-D-galactosyl]-sn-glycerol [3-[α-D-galactosyl-(1→6)-β-D-galactosyl]-1,2-diacyl-sn-glycerol]: CHEBI:28396; formula C17H26O15R2, charge 0; SMILES [1*]C(=O)OC[C@H](CO[C@@H]1O[C@H](CO[C@H]2O[C@H](CO)[C@H](O)[C@H](O)[C@H]2O)[C@H](O)[C@H](O)[C@H]1O)OC([2*])=O
- H2O [water]: CHEBI:15377; formula H2O, charge 0; SMILES O
Right side:
- acyl-3-O-[alpha-D-galactosyl-(1->6)-beta-D-galactosyl]-sn-glycerol [3-[α-D-galactosyl-(1→6)-β-D-galactosyl]-monoacyl-sn-glycerol]: CHEBI:90310; formula C16H27O14R, charge 0; SMILES [1*]OC[C@H](CO[C@@H]1O[C@H](CO[C@H]2O[C@H](CO)[C@H](O)[C@H](O)[C@H]2O)[C@H](O)[C@H](O)[C@H]1O)O[2*]
- a fatty acid [fatty acid anion]: CHEBI:28868; formula CO2R, charge -1; SMILES *C(=O)[O-]
- H(+) [hydron]: CHEBI:15378; formula H, charge 1; SMILES [H+]
Reaction SMILES (left to right): [1*]C(=O)OC[C@H](CO[C@@H]1O[C@H](CO[C@H]2O[C@H](CO)[C@H](O)[C@H](O)[C@H]2O)[C@H](O)[C@H](O)[C@H]1O)OC([2*])=O.[H]O[H]>>[1*]OC[C@H](CO[C@@H]1O[C@H](CO[C@H]2O[C@H](CO)[C@H](O)[C@H](O)[C@H]2O)[C@H](O)[C@H](O)[C@H]1O)O[2*].*C(=O)[O-].[H+]
Status: approved, chemically balanced.
General form of 5 reaction(s):
- 1,2-didodecanoyl-3-O-[alpha-D-galactosyl-(1->6)-beta-D-galactosyl]-sn-glycerol + H2O = dodecanoyl-3-O-[alpha-D-galactosyl-(1->6)-beta-D-galactosyl]-sn-glycerol + dodecanoate + H(+) (RHEA:48516)
- 1,2-dioctanoyl-3-O-[alpha-D-galactosyl-(1->6)-beta-D-galactosyl]-sn-glycerol + H2O = octanoyl-3-O-[alpha-D-galactosyl-(1->6)-beta-D-galactosyl]-sn-glycerol + octanoate + H(+) (RHEA:48692)
- long chain 1,2-diacyl-3-O-[alpha-D-galactosyl-(1->6)-beta-D-galactosyl]-sn-glycerol + H2O = long chain acyl-3-O-[alpha-D-galactosyl-(1->6)-beta-D-galactosyl]-sn-glycerol + a fatty acid + H(+) (RHEA:48708)
- a 1,2-diacyl-3-O-[alpha-D-galactosyl-(1->6)-beta-D-galactosyl]-sn-glycerol + H2O = 1-acyl-3-O-[alpha-D-galactosyl-(1->6)-beta-D-galactosyl]-sn-glycerol + a fatty acid + H(+) (RHEA:78083)
- a 1,2-diacyl-3-O-[alpha-D-galactosyl-(1->6)-beta-D-galactosyl]-sn-glycerol + H2O = 2-acyl-3-O-[alpha-D-galactosyl-(1->6)-beta-D-galactosyl]-sn-glycerol + a fatty acid + H(+) (RHEA:78087)

Enzymes curated in Swiss-Prot (12 proteins, 8 organisms):
- Arabidopsis thaliana (Mouse-ear cress): DALL3, Phospholipase A1-Igamma2, chloroplastic (Q3EBR6; physiological direction left-to-right; experimental; PMID:19527719); DALL4, Phospholipase A1-Igamma1, chloroplastic (Q941F1; physiological direction left-to-right; experimental; PMID:19527719); DALL2, Phospholipase A1-Igamma3, chloroplastic (Q9C8J6; physiological direction left-to-right; experimental; PMID:19527719); DGL, Galactolipase DONGLE, chloroplastic (Q9MA46; physiological direction left-to-right; experimental; PMID:19527719); DALL5, Phospholipase A1-Ialpha2, chloroplastic (Q9SIN9; physiological direction left-to-right; experimental; PMID:19527719)
- Homo sapiens (Human): PNLIPRP2, Pancreatic lipase-related protein 2 (P54317; physiological direction left-to-right; experimental; PMID:26494624)
- Bos taurus (Bovine): PNLIPRP2, Pancreatic lipase-related protein 2 (A5PK46; physiological direction left-to-right; by similarity)
- Cavia porcellus (Guinea pig): PNLIPRP2, Pancreatic lipase-related protein 2 (P81139; physiological direction left-to-right; by similarity)
- Mus musculus (Mouse): Pnliprp2, Pancreatic lipase-related protein 2 (P17892; physiological direction left-to-right; by similarity)
- Myocastor coypus (Coypu) (Mus coypus): PNLIPRP2, Pancreatic lipase-related protein 2 (Q64424; physiological direction left-to-right; by similarity)
- Rattus norvegicus (Rat): Pnliprp2, Pancreatic lipase-related protein 2 (P54318; physiological direction left-to-right; by similarity)
- Sus scrofa (Pig): PNLIPRP2, Pancreatic lipase-related protein 2 (D7EZN2; physiological direction left-to-right; by similarity)

Literature: PMID:19527719, PMID:17401110, PMID:26494624
